Mir200b (MGI:MGI:2676875)
GO-CAM causal activity model. Organism: Mus musculus.

Annotated activities:
- Mir200b acts causally upstream of or within miRNA-mediated post-transcriptional gene silencing [sequence orthology: PMID 18184563]
- Mir200b acts causally upstream of or within Wnt signaling pathway (occurs in skin) [direct assay: PMID 16682203]
- Mir200b acts causally upstream of or within interneuron axon guidance [direct assay: PMID 25937343]
- Mir200b acts causally upstream of or within response to bacterium [expression pattern: PMID 23012479]
- Mir200b acts causally upstream of or within cellular response to leukemia inhibitory factor [expression pattern: PMID 20439489]
- Mir200b acts causally upstream of or within olfactory bulb interneuron differentiation [sequence orthology: PMID 18184563]
- Mir200b acts causally upstream of or within cellular response to amino acid stimulus [direct assay: PMID 20548288]
- Mir200b acts causally upstream of or within sensory perception of sound [expression pattern: PMID 23646144]
- Mir200b acts causally upstream of or within miRNA-mediated post-transcriptional gene silencing (input Prkar2b) [direct assay: PMID 21415270]